MNXR182991: reaction in the MetaNetX namespace

Reaction: UDP (MNXM1102128) + (Gal)4(GalNAc)1(Glc)1(GlcNAc)1(Cer)1 (MNXM174029) = UDP-alpha-D-galactose (MNXM1104754) + (Gal)3(GalNAc)1(Glc)1(GlcNAc)1(Cer)1 (MNXM174025)
Not balanced or not checked.
Compounds:
- UDP (MNXM1102128; chebi:58223), C9H11N2O12P2, charge -3, SMILES O=C1C=CN([C@@H]2O[C@H](COP(=O)([O-])OP(=O)([O-])[O-])[C@@H](O)[C@H]2O)C(=O)N1
- (Gal)4(GalNAc)1(Glc)1(GlcNAc)1(Cer)1 (MNXM174029; seedM:cpd21583)
- UDP-alpha-D-galactose (MNXM1104754; chebi:66914), C15H22N2O17P2, charge -2, SMILES O=C1C=CN([C@@H]2O[C@H](COP(=O)([O-])OP(=O)([O-])O[C@H]3O[C@H](CO)[C@H](O)[C@H](O)[C@H]3O)[C@@H](O)[C@H]2O)C(=O)N1
- (Gal)3(GalNAc)1(Glc)1(GlcNAc)1(Cer)1 (MNXM174025; seedM:cpd21582)

The same reaction in each source database:
- ModelSEED rxn39516: UDP-galactose + (Gal)3(GalNAc)1(Glc)1(GlcNAc)1(Cer)1 = UDP + (Gal)4(GalNAc)1(Glc)1(GlcNAc)1(Cer)1
